EC 7.4.2.B1 (BRENDA)

Protein:
- xCT (Q9P1X0); Rattus norvegicus [Makowske 1982]

Substrates and products:
- ATP + H2O + L-cystine-[amino acid-binding protein][side 1] -> ADP + phosphate + L-cystine[side 2] + [amino acid-binding protein][side 1]; Rattus norvegicus [Makowske 1982]
- ATP + H2O + L-glutamate-[amino acid-binding protein][side 2] -> ADP + phosphate + L-glutamate[side 2] + [amino acid-binding protein][side 2]; Rattus norvegicus [Makowske 1982]

Inhibitors (-):
- not inhibitiory: 2-(methylamino)-isobutanoate, norbornane aminoacid 2-amino(2,2,l)bicycloheptane-2-carboxylic acid, L-threonine, and L-arginine; Rattus norvegicus [Makowske 1982]
- D-glutamate; Rattus norvegicus [Makowske 1982]
- L-alpha-Aminoadipate; Rattus norvegicus [Makowske 1982]
- L-beta-mercaptolactate-L-cysteine disulfide; Rattus norvegicus [Makowske 1982]
- L-cystine (competitive with respect to L-glutamate); Rattus norvegicus [Makowske 1982]
- L-glutamate (competitive with respect to L-cystine); Rattus norvegicus [Makowske 1982]
- L-Homocysteate; Rattus norvegicus [Makowske 1982]

Ki:
- 0.012 mM for L-beta-mercaptolactate-L-cysteine disulfide (pH 7.4, 37°C, uptake of L-glutamate); Rattus norvegicus [Makowske 1982]
- 0.024 mM for L-Homocysteate (pH 7.4, 37°C, uptake of L-glutamate); Rattus norvegicus [Makowske 1982]
- 0.032 mM for L-Homocysteate (pH 7.4, 37°C, uptake of L-cystine); Rattus norvegicus [Makowske 1982]
- 0.033 mM for L-cystine (pH 7.4, 37°C); Rattus norvegicus [Makowske 1982]
- 0.053 mM for L-alpha-Aminoadipate (pH 7.4, 37°C, uptake of L-glutamate); Rattus norvegicus [Makowske 1982]
- 0.058 mM for L-alpha-Aminoadipate (pH 7.4, 37°C, uptake of L-cystine); Rattus norvegicus [Makowske 1982]
- 0.15 mM for L-glutamate (pH 7.4, 37°C); Rattus norvegicus [Makowske 1982]
- 2.23 mM for D-glutamate (pH 7.4, 37°C, uptake of L-cystine); Rattus norvegicus [Makowske 1982]
- 2.48 mM for D-glutamate (pH 7.4, 37°C, uptake of L-glutamate); Rattus norvegicus [Makowske 1982]

Function:
- physiological function (the uptake of anionic amino acids shared by glutamate, cystine, and anionic amino acids intermediate in length between the two, is stereoselective, pH-independent, Na+-independent and not inhibited by neutral amino acids); Rattus norvegicus [Makowske 1982]

Source tissue:
- HTC cell; Rattus norvegicus [Makowske 1982]

References:
[Makowske 1982] Makowske, M; Christensen, H.N Contrasts in transport systems for anionic amino acids in hepatocytes and a hepatoma cell line HTC (1982), J. Biol. Chem., 257, 5663-5670.